MNXR120817: reaction in the MetaNetX namespace

Reaction: dTDP-beta-L-rhamnose (MNXM1106112) + p-HBAD-I (MNXM165056) = dTDP (MNXM152) + O-methyl-4-O-[alpha-L-rhamnopyranosyl-(1->3)-2-O-methyl-alpha-L-rhamnopyranosyl]-hydroxybenzoate (MNXM165033) + H(+) (MNXM1)
Mass and charge balanced.
EC numbers: 2.4.1.M4

The same reaction in each source database:
- MetaCyc RXN-17293: dTDP-beta-L-rhamnose + p-HBAD-I => O-methyl-4-O-[alpha-L-rhamnopyranosyl-(1->3)-2-O-methyl-alpha-L-rhamnopyranosyl]-hydroxybenzoate + dTDP + H+
- ModelSEED rxn44860: dTDP-rhamnose + O-methyl-4-O-(2-O-methyl-alpha-L-rhamnopyranosyl)-hydroxybenzoate = dTDP + O-methyl-4-O-[alpha-L-rhamnopyranosyl-(1->3)-2-O-methyl-alpha-L-rhamnopyranosyl]-hydroxybenzoate
